A biosynthetic gene cluster
Organism: Arabidopsis thaliana (NCBI taxon 3702)
Biosynthetic class: terpene
Locus: NC_003076.8, positions 14190000-14250000
Annotation: completeness unknown, quality questionable.

Genes, in cluster order
- AT5G36100 (NP_198459.4; 295 aa, - strand): uncharacterized protein
- AT5G36100_rename1 (NP_001119315.1; 236 aa, - strand): uncharacterized protein
- CYP716A1 (AT5G36110_rename1, NP_001332668.1; 385 aa, + strand): cytochrome P450, family 716, subfamily A, polypeptide 1. predicted role: biosynthetic, additional; domains p450
- CYP716A1 (AT5G36110, NP_198460.1; 477 aa, + strand): cytochrome P450, family 716, subfamily A, polypeptide 1. predicted role: biosynthetic, additional; domains p450
- CCB3 (AT5G36120, NP_198461.2; 174 aa, - strand): cofactor assembly, complex C (B6F)
- AT5G36130 (NP_198462.1; 140 aa, - strand): Cytochrome P450 superfamily protein. predicted role: biosynthetic, additional; domains p450
- CYP716A2 (AT5G36140, NP_198463.1; 318 aa, - strand): cytochrome P450, family 716, subfamily A, polypeptide 2. predicted role: biosynthetic, additional; domains p450
- PEN3 (AT5G36150, NP_001318680.1; 760 aa, - strand): putative pentacyclic triterpene synthase 3
- AT5G36160 (NP_198465.3; 420 aa, - strand): Tyrosine transaminase family protein. predicted role: biosynthetic, additional; domain order Aminotran_1_2
- HCF109 (AT5G36170_rename1, NP_851096.1; 456 aa, - strand): high chlorophyll fluorescent 109
- HCF109 (AT5G36170, NP_851097.1; 455 aa, - strand): high chlorophyll fluorescent 109
- HCF109 (AT5G36170_rename3, NP_198466.2; 391 aa, - strand): high chlorophyll fluorescent 109
- HCF109 (AT5G36170_rename2, NP_001332421.1; 390 aa, - strand): high chlorophyll fluorescent 109
- scpl1 (AT5G36180, NP_198467.2; 441 aa, + strand): serine carboxypeptidase-like 1
- scpl1 (AT5G36180_rename3, NP_001331682.1; 321 aa, + strand): serine carboxypeptidase-like 1
- scpl1 (AT5G36180_rename2, NP_001331685.1; 339 aa, + strand): serine carboxypeptidase-like 1
- scpl1 (AT5G36180_rename1, NP_001331684.1; 339 aa, + strand): serine carboxypeptidase-like 1
- AT5G36190 (NP_198468.1; 145 aa, - strand): F-box protein interaction domain protein
- AT5G36200 (NP_198469.1; 471 aa, - strand): F-box and associated interaction domains-containing protein

References: PMID 25502595

This cluster makes tirucalla (MIBiG BGC0001314).

Compounds
- tirucalla: C30H50O, 426.3862 Da; SMILES C[C@@H](CCC=C(C)C)[C@@H]1CC[C@]2([C@]1(CC[C@H]3C2=CC[C@@H]4[C@@]3(CC[C@@H](C4(C)C)O)C)C)C; database ids pubchem:12302184